Heme O biosynthesis in Sorangium cellulosum (strain So ce56) (Polyangium cellulosum (strain So ce56))

Class: Porphyrin-containing compound metabolism

Sub-pathway: heme O from protoheme
Step 1 of 1: Protoheme IX farnesyltransferase, gene ctaB (sce2898), UniProt A9GEU3, EC 2.5.1.141
  heme b + (2E,6E)-farnesyl diphosphate + H2O = Fe(II)-heme o + diphosphate [RHEA:28070]
  Location: Cell inner membrane; Multi-pass membrane protein
  Evidence for the pathway: by sequence model
